MNXR118522: deoxyguanosine kinase

Reaction: UTP + 2'-deoxyguanosine = UDP + H(+) + dGMP
Mass and charge balanced.
EC numbers: 2.7.1.113 (deoxyguanosine kinase); 2.7.1.74 (deoxycytidine kinase)

The same reaction in each source database:
- MetaCyc RXN-14098: 2'-deoxyguanosine + UTP = H+ + dGMP + UDP
- SABIO-RK 13383: UTP + Deoxyguanosine = dGMP + UDP
- ModelSEED rxn41512: UTP + Deoxyguanosine = UDP + H+ + dGMP
